MAFA: pathway-derived functional interactions
Reactome functional interaction network. Organism: Homo sapiens.

- MAFA acts on and is inhibited (-) by [activation, inhibition] FOXO1.
- MAFA is functionally linked, without direction, to [same reaction] FOXA2, NKX2-2, PAX6, PDX1, RFX6.